ContactinAssProt;Other_receptors
Organism: Homo sapiens
Source: Almen2009, classes

Members (5):
CNTNAP1, CNTNAP2, CNTNAP3, CNTNAP3B, CNTNAP5